# cyclin T
KEGG ortholog K15188
Symbol: CCNT

## Pathways
- Viral life cycle - HIV-1 (map03250)
- Transcriptional misregulation in cancer (map05202)

## Functional classification
- KEGG Orthology (KO) > Brite Hierarchies > Protein families: genetic information processing > Transcription machinery
- Transcription machinery > Eukaryotic type > RNA polymerase II system > Other transcription-related factors > Super elongation complex (SEC)
- Transcription machinery > Eukaryotic type > RNA polymerase II system > Other transcription-related factors > Brd4/P-TEFb complex
- Transcription machinery > Eukaryotic type > RNA polymerase II system > Other transcription-related factors > 7SK RNP complex

## Genes in model organisms
- Homo sapiens (human): CCNT1, CCNT2
- Mus musculus (house mouse): Ccnt1, Ccnt2
- Drosophila melanogaster (fruit fly): CycT
- Caenorhabditis elegans (nematode): cit-1.2, cit-1.1
- Arabidopsis thaliana (thale cress): CYCT1;3, CYCT1;1, CYCT1;2, CYCT1;4, AT5G45190
- Rattus norvegicus (rat): Ccnt2, Ccnt1
- Danio rerio (zebrafish): ccnt2b, ccnt2a, ccnt1
- Oryza sativa japonica (Japanese rice): 136353988, CYCT1-1, cycT1

## Cross-references
- GO: 0061575

## References
- Jang MK et al. The bromodomain protein Brd4 is a positive regulatory component of P-TEFb and stimulates RNA polymerase II-dependent transcription. Mol Cell 19:523-34 (2005) doi:10.1016/j.molcel.2005.06.027
- Bieniasz PD et al. Analysis of the effect of natural sequence variation in Tat and in cyclin T on the formation and RNA binding properties of Tat-cyclin T complexes. J Virol 73:5777-86 (1999) doi:10.1128/JVI.73.7.5777-5786.1999
